Thyroid hormone antagonism leading to impaired oligodendrocyte maturation during development and subsequent decreased cognition
Adverse outcome pathway 485, AOP-Wiki. Short name: TR antagonism leading to decreased cognition

Events in order:
1. Molecular initiating event: Antagonism, Thyroid Receptor [molecular level]
2. Key event: Decreased, thyroid hormone binding to thyroid hormone receptor [molecular level]
3. Key event: Decreased, myelin basic protein expression in oligodendrocytes [molecular level]
4. Key event: Impaired, oligodendrocyte maturation [cellular level]
5. Key event: Hypomyelination [tissue level]
6. Key event: Altered, white brain matter [tissue level]
7. Adverse outcome: Cognitive function, decreased [individual level]

Prototypical stressors: 3,3′,5,5′ tetrabromobisphenol A; NH-375

Taxa (evidence): human
Life stages: During brain development

Background:
Included in OECD Work Plan - Project 1.82

Regulatory relevance (Cognitive function, decreased):
A prime example of impairments in cognitive function as the adverse outcome for regulatory action is developmental lead exposure and IQ function in children (Bellinger, 2012). In addition, testing for the impact of chemical exposures on cognitive function, often including spatially-mediated behaviors, is an integral part of both EPA and OECD developmental neurotoxicity guidelines (USEPA, 1998; OECD, 2007).

Domain of applicability:
Taxonomic: According to the evaluation of the empirical taxonomic domain of applicability (tDOA) of an adverse outcome pathway network for thyroid hormone system disruption (THSD) by Haigis et al., 2023, the level of confidence for a linkage between TR antagonism and reduced thyroid hormone (TH) levels, as well as for a linkage between THSD and developmental neurotoxicity (DNT) in general, was considered high for mammals and fish. For amphibians, the level of confidence was evaluated to be high for a linkage between TR antagonism and reduced TH levels and moderate for a linkage between THSD and DNT in general. In addition, the level of confidence was considered moderate for birds for a linkage between THSD and DNT in general. This was supported by structural protein conservation analysis by Lalone et al., 2018 and Haigis et al., 2023. Structural protein conservation of mammalian, amphibian, fish, reptilian and avian TRα/β was found compared to the human (Homo sapiens) protein target using the U.S. Environmental Protection Agency’s Sequence Alignment to Predict Across Species Susceptibility (SeqAPASS v6.0; seqapass.epa.gov/seqapass/) tool, while acknowledging the potential existence of interspecies differences in conservation. While there is some in vitro evidence of TR antagonism available in birds, evidence of a clear linkage with THSD is not available. Evidence specifically linking THSD to decreased cognitive function in nonmammalian vertebrates is generally missing as well. No empirical evidence linking TR antagonism or decreased cognitive function to THSD was found for reptiles. This taxon is considered part of the plausible tDOA based on the evaluation by Haigis et al., 2023. Scientific inference and the presence of comparable neurological structures indicate that decreased cognitive function can plausibly be measured and is plausibly linked to THSD (Hussan et al., 2022, Naumann et al., 2015, Rivera and Lock, 2008).

Known modulating factors:
Modulating Factor (MF) | Influence or Outcome | KER(s) involved
| |

References:
Haigis A-C., Vergauwen L., LaLone C.A., Villeneuve D.L., O'Brien J.M., Knapen D. (2023). Cross-species applicability of an adverse outcome pathway network for thyroid hormone system disruption. Toxicol Sci. 195, 1-27.
Hussan, M. T., Sakai, A., and Matsui, H. (2022). Glutamatergic pathways in the brains of turtles: A comparative perspective among reptiles, birds, and mammals. Front. Neuroana. 16, 937504.
Klose et al. 2021 DOI 10.14573/altex.2007201 https://www.altex.org/index.php/altex/article/view/2013
Klose et al. 2022 DOI 10.1007/S10565-022-09730-4 https://link.springer.com/article/10.1007/s10565-022-09730-4
Lalone, C. A., Villeneuve, D. L., Doering, J. A., Blackwell, B. R., Transue, T. R., Simmons, C. W., Swintek, J., Degitz, S. J., Williams, A. J., and Ankley, G. T. (2018).
Naumann, R. K., Ondracek, J. M., Reiter, S., Shein-Idelson, M., Tosches, M. A., Yamawaki, T. M., and Laurent, G. (2015). The reptilian brain. Curr. Biol. 25, R317–R321
Rivera, S., and Lock, B. (2008). The reptilian thyroid and parathyroid glands. Vet. Clin. North Am. Exot. Anim. Pract. 11, 163–175, viii.